Pathway: tRNA-queuosine biosynthesis
Organism: Chelativorans sp. (strain BNC1)

Class: tRNA modification

Member: S-adenosylmethionine:tRNA ribosyltransferase-isomerase, gene queA (Meso_1405), UniProt Q11IH4, EC 2.4.99.17
  7-aminomethyl-7-carbaguanosine(34) in tRNA + S-adenosyl-L-methionine = epoxyqueuosine(34) in tRNA + adenine + L-methionine + 2 H(+) [RHEA:32155]
  Location: Cytoplasm
  Function: Transfers and isomerizes the ribose moiety from AdoMet to the 7-aminomethyl group of 7-deazaguanine (preQ1-tRNA) to give epoxyqueuosine (oQ-tRNA).
  Evidence for the pathway: by sequence model
Member: NADPH-dependent 7-cyano-7-deazaguanine reductase, gene queF (Meso_0442), UniProt Q11L79, EC 1.7.1.13
  7-aminomethyl-7-carbaguanine + 2 NADP(+) = 7-cyano-7-carbaguanine + 2 NADPH + 3 H(+) [RHEA:13409]
  Location: Cytoplasm
  Evidence for the pathway: by sequence model
